A KEGG ortholog group

[Functional classification]
KEGG Orthology (KO) > Not Included in Pathway or Brite > Unclassified: metabolism > Enzymes with EC numbers
Enzymes > 2. Transferases > 2.4  Glycosyltransferases > 2.4.1  Hexosyltransferases > 2.4.1.392  this ortholog

The ortholog described above: 3-O-beta-D-glucopyranosyl-beta-D-glucuronide phosphorylase
KEGG ortholog K26287
EC: 2.4.1.392

[Cross-references]
CAZy: GH94

[References]
Isono N et al. Functional characterization of a novel GH94 glycoside phosphorylase, 3-O-beta-d-glucopyranosyl beta-d-glucuronide phosphorylase, and implication of the metabolic pathway of acidic carbohydrates in Paenibacillus borealis. Biochem Biophys Res Commun 625:60-65 (2022) doi:10.1016/j.bbrc.2022.07.098
